hsa-miR-7641
Mus musculus, miRTarBase

Content: experimentally tested microRNA to target interactions; genes are those of the organism named

Weak evidence from HITS-CLIP聽, PMID 24038734 (3):
- Ang (angiogenin, ribonuclease, RNase A family, 5)
- Entpd4 (ectonucleoside triphosphate diphosphohydrolase 4)
- Fbxo6 (F-box protein 6)
